Pathway figure: Dna2 is an essential gatekeeper to HR-dependent restart of stalled replication forks
Paper: Limiting homologous recombination at stalled replication forks is essential for cell viability: DNA2 to the rescue. Rowin Appanah, et al. Curr Genet. 2020;66(6):1085-1092. PMC7599155, Fig. 2
Automatic matches of the figure's words to Homo sapiens gene names (unchecked): DNA2, RAD51, PIF1

Caption: Dna2 is an essential gatekeeper to HR-dependent restart of stalled replication forks. By degrading dissociated nascent DNA at stalled RFs, Dna2 counteracts RF reversal, promoting the resumption of DNA synthesis and/or RF convergence to mediate complete genome replication. By processing stalled RFs, Dna2 also limits opportunities for RF restart by RDR, and this makes Dna2 indispensable for cell survival. While RDR provides an important salvage pathway for stalled RFs, DNA synthesis in the context of a displacement loop (D-loop) is unstable. In the absence of Dna2, excessive RDR results in an accumulation of unsustainably high levels of recombination by-products by way of D-loop collapse. Exposure of long ssDNA tracts then causes Rad9-dependent checkpoint activation and terminal cell-cycle arrest. For further details, see main text
